MNXR176100: S-adenosyl-L-methionine:27S pre-rRNA (guanosine2922-2'-O-)-methyltransferase

Reaction: S-adenosyl-L-homocysteine + 27S-pre-rRNA-2-O-methylguanosine2922 = S-adenosyl-L-methionine + 27S-pre-rRNA-guanosine-2992
Not balanced or not checked.
EC numbers: 2.1.1.167 (27S pre-rRNA (guanosine(2922)-2'-O)-methyltransferase)

The same reaction in each source database:
- ModelSEED rxn21968 (S-adenosyl-L-methionine:27S pre-rRNA (guanosine2922-2'-O-)-methyltransferase; 27S pre-rRNA (guanosine2922-2'-O)-methyltransferase; RXN-11581.c; Spb1p (gene name); YCL054W (gene name)): S-Adenosyl-L-methionine + 27S-pre-rRNA-guanosine-2992 = S-Adenosyl-homocysteine + 27S-pre-rRNA-2-O-methylguanosine2922
